Relations of Homo sapiens LINC00269 in Comparative Toxicogenomics Database, through Pathway Commons

LINC00269 is affected by benzo[e]pyrene [PMID 30157460]; methapyrilene [PMID 30157460]; rotenone [PMID 29955902].